ModelSEED biochemistry: EC 1.14.17

11 reactions.

unnamed reaction (rxn43003): H2O + Octopamine => O2 + L-Ascorbate + H+ + Tyramine. EC 1.14.17.-; MetaCyc RXN-14645; not balanced as written (MI:C:-6/H:-6/O:-6)
3,4-dihydroxyphenetylamine,ascorbate:oxygen oxidoreductase (beta-hydroxylating) (rxn01839): O2 + L-Ascorbate + H+ + Dopamine => H2O + Dehydroascorbate + Arterenol. EC 1.14.17.1; KEGG R02535; MetaCyc DOPAMINE-BETA-MONOOXYGENASE-RXN; also called (3,4-dihydroxyphenethylamine)beta-mono-oxygenase; (beta-hydroxylating); 3,4-Dihydroxyphenetylamine,ascorbate:oxygen oxidoreductase; 3,4-dihydroxyphenethylamine beta-oxidase
DOPAMINE-BETA-MONOOXYGENASE-RXN (rxn30660): O2 + L-Ascorbate + H+ + Dopamine => H2O + Dehydroascorbate + Arterenol. EC 1.14.17.1; KEGG R02535; MetaCyc DOPAMINE-BETA-MONOOXYGENASE-RXN; also called (3,4-dihydroxyphenethylamine)beta-mono-oxygenase; (beta-hydroxylating); 3,4-Dihydroxyphenetylamine,ascorbate:oxygen oxidoreductase; 3,4-dihydroxyphenethylamine beta-oxidase; obsolete duplicate of rxn01839
unnamed reaction (rxn41241): H2O + (-)-Norephedrine => O2 + L-Ascorbate + H+ + Dextroamphetamine. EC 1.14.17.1; MetaCyc RXN-19390; not balanced as written (MI:C:-6/H:-6/O:-6)
peptidylglycine,ascorbate:oxygen oxidoreductase (2-hydroxylating) (rxn06524): O2 + L-Ascorbate + H+ + Peptidylglycine <=> H2O + Dehydroascorbate + Peptidyl(2-hydroxyglycine). EC 1.14.17.3; KEGG R03912
peptidylglycine 2-hydroxylase (rxn20516): O2 + L-Ascorbate + Protein-Glycines <=> H2O + Dehydroascorbate + CPD-8528. EC 1.14.17.3; MetaCyc PEPTIDYLGLYCINE-MONOOXYGENASE-RXN; also called PAM; PAM-A; PAM-B; peptide alpha-amidating enzyme; not balanced as written (MI:H:1/O:1/R:-1)
unnamed reaction (rxn47761): O2 + L-Ascorbate + Peptide-C-terminal-Glycines <=> H2O + CPD-8528. EC 1.14.17.3; MetaCyc PEPTIDYLGLYCINE-MONOOXYGENASE-RXN; not balanced as written (MI:C:-6/H:-5/O:-6|CI:1)
1-aminocyclopropane-1-carboxylate oxygenase (ethylene-forming) (rxn04992): O2 + L-Ascorbate + H+ + 1-Aminocyclopropane-1-carboxylate => 2 H2O + CO2 + HCN + Dehydroascorbate + Ethylene. EC 1.14.17.4; KEGG R07214; MetaCyc ETHYL-RXN; also called ACC oxidase; aminocyclopropanecarboxylate oxidase; ethylene-forming enzyme
aminocyclopropanecarboxylate oxidase (rxn19682): O2 + L-Ascorbate + H+ + 1-Aminocyclopropane-1-carboxylate => 2 H2O + CO2 + HCN + Dehydroascorbate + Ethylene. EC 1.14.17.4; KEGG R07214; MetaCyc ETHYL-RXN; also called 1-aminocyclopropane-1-carboxylate oxygenase (ethylene-forming); ACC oxidase; ethylene-forming enzyme; obsolete duplicate of rxn04992, rxn38096
ETHYL-RXN.g (rxn38096): O2 + L-Ascorbate + H+ + 1-Aminocyclopropane-1-carboxylate => 2 H2O + CO2 + HCN + Dehydroascorbate + Ethylene. EC 1.14.17.4; KEGG R07214; MetaCyc ETHYL-RXN; also called 1-aminocyclopropane-1-carboxylate oxygenase (ethylene-forming); ACC oxidase; aminocyclopropanecarboxylate oxidase; ethylene-forming enzyme; obsolete duplicate of rxn04992, rxn19682
unnamed reaction (rxn47518): 2 H2O + CO2 + HCN + Ethylene => O2 + L-Ascorbate + H+ + 1-Aminocyclopropane-1-carboxylate. EC 1.14.17.4; MetaCyc ETHYL-RXN; not balanced as written (MI:C:-6/H:-6/O:-6)